Curated chemical-gene interactions, Comparative Toxicogenomics Database
Organism: Chrysemys picta

Interactions in context:
- the compound inhibits the reaction [[6-fluorotestosterone co-treated with Norgestrel] binds to and results in increased activity of AR protein] (PMID 33049310)
- the compound binds to and results in increased activity of ESR1 protein (PMID 33049310)

Compound: ethafluralin (MeSH C027392)
